Reactions of a pathway with the enzymes measured for them (part 2 of 2)
97. Malonyl-[acyl-carrier protein] + Tetradecanoyl-[acp] <-> CO2 + Holo-[acyl-carrier protein] + 3-Oxohexadecanoyl-[acp]
   beta-ketoacyl-acyl-carrier-protein synthase I (EC 2.3.1.41): Homo sapiens OXSM (Q9NWU1)
98. (2E,5Z)-Octadienoyl-CoA <-> (3E,5Z)-Octadienoyl-CoA
   dodecenoyl-CoA isomerase (EC 5.3.3.8): Rattus norvegicus Ehhadh (P07896), Eci1 (P23965), Eci2 (Q5XIC0)
99. H2O + Palmitoleoyl-CoA <-> Coenzyme A + Palmitoleic acid
   palmitoyl-CoA hydrolase (EC 3.1.2.2): Homo sapiens ACOT2 (P49753), ACOT1 (Q86TX2), THEM5 (Q8N1Q8); Mus musculus Acot1 (O55137), Acot5 (Q6Q2Z6), Acot3 (Q9QYR7); Rhodotorula aurantiaca
   acyl-CoA hydrolase (EC 3.1.2.20): Homo sapiens ACOT13 (Q9NPJ3)
100. NAD+ + H2O + Pentadecanal <-> NADH + H+ + Pentadecanoic acid
   long-chain-aldehyde dehydrogenase (EC 1.2.1.48): Homo sapiens
101. NAD+ + H2O + Dodecanal <-> NADH + H+ + Dodecanoate
   long-chain-aldehyde dehydrogenase (EC 1.2.1.48): Homo sapiens
   aldehyde dehydrogenase (NAD+) (EC 1.2.1.3): Oryctolagus cuniculus
102. H+ + NADPH + Dodecanal <-> NADP+ + 1-Dodecanol
   alcohol dehydrogenase (NADP+) (EC 1.1.1.2): Gallus gallus
103. NAD+ + H2O + Propanal <-> NADH + H+ + Propanoate
   aldehyde dehydrogenase (NAD+) (EC 1.2.1.3): Bos taurus; Equus caballus ALDH2 (P12762); Homo sapiens ALDH1A1 (P00352), ALDH2 (P05091), ALDH9A1 (P49189), ALDH7A1 (P49419); Oryctolagus cuniculus; Ovis aries; Rattus norvegicus Aldh3a1 (P11883), Aldh2 (P11884), Aldh1a7 (P13601), Aldh1a1 (P51647), Aldh9a1 (Q9JLJ3)
   aldehyde dehydrogenase [NAD(P)+] (EC 1.2.1.5): Homo sapiens ALDH3A1 (P30838); Rattus norvegicus; Saccharomyces cerevisiae ALD5 (P40047), ALD4 (P46367)
   long-chain-aldehyde dehydrogenase (EC 1.2.1.48): Homo sapiens
   succinate-semialdehyde dehydrogenase (NAD+) (EC 1.2.1.24): Homo sapiens ALDH5A1 (P51649)
   With NAD(+) or NADP(+) as acceptor (EC 1.2.1): Rattus norvegicus Q7M053
   aminobutyraldehyde dehydrogenase (EC 1.2.1.19): Escherichia coli patD (P77674)
   lactaldehyde dehydrogenase (EC 1.2.1.22): Methanocaldococcus jannaschii MJ1411 (Q58806)
   L-aminoadipate-semialdehyde dehydrogenase (EC 1.2.1.31): Ctenopharyngodon idella aldh7a1 (P84463)
   2,5-dioxovalerate dehydrogenase (EC 1.2.1.26): Acinetobacter baylyi ACIAD0131 (Q6FFQ0)
   retinal dehydrogenase (EC 1.2.1.36): Homo sapiens ALDH1A1 (P00352); Oryctolagus cuniculus ALDH1A1 (Q8MI17)
   aldehyde dehydrogenase (NADP+) (EC 1.2.1.4): Saccharomyces cerevisiae ALD6 (P54115)
   L-glutamate gamma-semialdehyde dehydrogenase (EC 1.2.1.88): Homo sapiens
   activators (+): Mg2+
   inhibitors (-): ADPribose; Chloral hydrate; Disulfiram; Geranial; N,N'-Bis(dichloroacetyl)-1,8-octanediamine; S-Methyl-N,N-diethylthiocarbamate sulfoxide; cis-Citral; p-Chloromercuribenzoate
104. Acceptor + cis-Dec-4-enoyl-CoA <-> Reduced acceptor + trans,cis-2,4-Decadienoyl-CoA
   medium-chain-acyl-CoA dehydrogenase (EC 1.3.8.7): Bos taurus ACADM (Q3SZB4)
   long-chain-acyl-CoA dehydrogenase (EC 1.3.8.8): Bos taurus
105. NAD+ + H2O + 1-Octanal <-> NADH + H+ + Octanoate
   aldehyde dehydrogenase (NAD+) (EC 1.2.1.3): Homo sapiens ALDH2 (P05091), ALDH7A1 (P49419); Rattus norvegicus
   aldehyde dehydrogenase [NAD(P)+] (EC 1.2.1.5): Homo sapiens ALDH3A1 (P30838); Mus musculus Aldh1a3 (Q9JHW9)
   long-chain-aldehyde dehydrogenase (EC 1.2.1.48): Homo sapiens
   inhibitors (-): Thyroid
106. NAD+ + H2O + Acetaldehyde <-> NADH + H+ + Acetate
   aldehyde dehydrogenase (NAD+) (EC 1.2.1.3): Bos taurus ALDH2 (P20000); Capra hircus; Equus caballus ALDH2 (P12762); Homo sapiens ALDH1A1 (P00352), ALDH2 (P05091), ADH1A (P07327), ALDH9A1 (P49189); Mus musculus; Rattus norvegicus Aldh1a7 (P13601), Aldh1a1 (P51647)
   aldehyde dehydrogenase [NAD(P)+] (EC 1.2.1.5): Homo sapiens ALDH3A1 (P30838); Rattus norvegicus Aldh3a1 (P11883); Saccharomyces cerevisiae
   long-chain-aldehyde dehydrogenase (EC 1.2.1.48): Homo sapiens
   succinate-semialdehyde dehydrogenase (NAD+) (EC 1.2.1.24): Homo sapiens ALDH5A1 (P51649)
   With NAD(+) or NADP(+) as acceptor (EC 1.2.1): Rattus norvegicus Q7M053
   aminobutyraldehyde dehydrogenase (EC 1.2.1.19): Escherichia coli patD (P77674)
   retinal dehydrogenase (EC 1.2.1.36): Homo sapiens ALDH1A1 (P00352)
   L-aminoadipate-semialdehyde dehydrogenase (EC 1.2.1.31): Ctenopharyngodon idella aldh7a1 (P84463)
   enzyme (EC ): Saccharomyces cerevisiae
   fluoroacetaldehyde dehydrogenase (EC 1.2.1.69): Streptomyces cattleya SCAT_0945 (F8JX40)
   L-glutamate gamma-semialdehyde dehydrogenase (EC 1.2.1.88): Homo sapiens
   inhibitors (-): 3-Benzyl-7,8-diacetoxy-2-methylchromone; 3-Phenyl-7-hydroxyflavone; 4'-Isopropylisoflavone; 7-Chloro-4A,5,6,7,8,8A-hexahydro-4-methyl-3-phenylcoumarin; 7-Hydroxy-4-phenylcoumarin; 7-Methyl-4-phenyl-3,4-dihydrocoumarin; ADPribose; Acacetin; Chloral hydrate; Daidzin; Disulfiram; Flavone; Genistein 7-O-beta-D-glucoside; Ononin; Prunetin; S-Methyl-N,N-diethylthiocarbamate sulfoxide; thio-NAD+
107. ATP + Coenzyme A + Glutarate <-> ADP + Phosphate + Glutaryl-CoA
108. H2O + Arachidonyl-CoA <-> Coenzyme A + Arachidonate
   palmitoyl-CoA hydrolase (EC 3.1.2.2): Homo sapiens THEM4 (Q5T1C6), THEM5 (Q8N1Q8); Mus musculus Acot5 (Q6Q2Z6), Acot3 (Q9QYR7)
   acyl-CoA hydrolase (EC 3.1.2.20): Homo sapiens ACOT13 (Q9NPJ3)
   Carboxylic ester hydrolases (EC 3.1.1): Penicillium brevicompactum mpaH' (A0A0B5LB55)
109. NAD+ + H2O + Linoleyl aldehyde <-> NADH + H+ + Linoleate
   long-chain-aldehyde dehydrogenase (EC 1.2.1.48): Homo sapiens
110. NAD+ + H2O + Benzaldehyde <-> NADH + H+ + Benzoate
   aldehyde dehydrogenase (NAD+) (EC 1.2.1.3): Equus caballus ALDH2 (P12762); Homo sapiens ALDH2 (P05091), ALDH7A1 (P49419); Rattus norvegicus Aldh1a7 (P13601), Aldh1a1 (P51647)
   aldehyde dehydrogenase [NAD(P)+] (EC 1.2.1.5): Homo sapiens; Mus musculus Aldh1a3 (Q9JHW9); Rattus norvegicus; Saccharomyces cerevisiae
   long-chain-aldehyde dehydrogenase (EC 1.2.1.48): Homo sapiens
   aminobutyraldehyde dehydrogenase (EC 1.2.1.19): Escherichia coli patD (P77674)
   L-aminoadipate-semialdehyde dehydrogenase (EC 1.2.1.31): Ctenopharyngodon idella aldh7a1 (P84463)
   fluoroacetaldehyde dehydrogenase (EC 1.2.1.69): Streptomyces cattleya SCAT_0945 (F8JX40)
   alcohol dehydrogenase (EC 1.1.1.1): Homo sapiens
111. cis-3-Octenoyl-CoA <-> trans-Oct-2-enoyl-CoA
   dodecenoyl-CoA isomerase (EC 5.3.3.8): Escherichia coli fadA (P21151), fadB (P21177); Rattus norvegicus Ehhadh (P07896), Eci1 (P23965), Eci2 (Q5XIC0)
   Transposing C=C Bonds (EC 5.3.3): Rattus norvegicus Acadm (P08503)
112. NAD+ + H2O + Crotonaldehyde <-> NADH + H+ + 2-Butenoate
   long-chain-aldehyde dehydrogenase (EC 1.2.1.48): Homo sapiens
113. Coenzyme A + 3-Oxohexadecandioyl-CoA <-> Acetyl-CoA + Tetradecandioyl-CoA
   acetyl-CoA C-acyltransferase (EC 2.3.1.16): Rattus norvegicus Acaa1b (P07871), Scp2 (P11915), Acaa1a (P21775)
114. O2 + 3-Indolepropionyl-CoA <-> H2O2 + Indoleacryloyl-CoA
   medium-chain-acyl-CoA dehydrogenase (EC 1.3.8.7): Homo sapiens ACADM (P11310); Sus scrofa ACADM (P41367)
115. NAD+ + H2O + Hexanal <-> NADH + H+ + Hexanoate
   aldehyde dehydrogenase (NAD+) (EC 1.2.1.3): Homo sapiens ALDH1A1 (P00352), ALDH2 (P05091), ALDH9A1 (P49189), ALDH7A1 (P49419); Rattus norvegicus Aldh1a1 (P51647), Aldh9a1 (Q9JLJ3)
   long-chain-aldehyde dehydrogenase (EC 1.2.1.48): Homo sapiens
   aldehyde dehydrogenase [NAD(P)+] (EC 1.2.1.5): Mus musculus Aldh1a3 (Q9JHW9)
   retinal dehydrogenase (EC 1.2.1.36): Homo sapiens ALDH1A1 (P00352)
116. NAD+ + H2O + cis-9-Hexadecenal <-> NADH + H+ + Palmitoleic acid
   long-chain-aldehyde dehydrogenase (EC 1.2.1.48): Homo sapiens
117. H2O + 4,8-Dimethylnonanoyl-CoA <-> Coenzyme A + 4,8-Dimethylnonanoate
   palmitoyl-CoA hydrolase (EC 3.1.2.2): Mus musculus Acot1 (O55137), Acot5 (Q6Q2Z6), Acot3 (Q9QYR7)
118. NAD+ + H2O + Dihydrophytal <-> Unknown + NADH + H+
   long-chain-aldehyde dehydrogenase (EC 1.2.1.48): Homo sapiens
119. Acceptor + all-cis-4,7,10,13-Hexadecatetraenoyl-CoA <-> Reduced acceptor + (2E,4Z,7Z,10Z,13Z)-Hexadecapentaenoyl-CoA
   long-chain-acyl-CoA dehydrogenase (EC 1.3.8.8): Bos taurus ACADM (Q3SZB4)
120. NAD+ + H2O + cis-9-Hexadecanal <-> NADH + H+ + cis-9-Hexadecanoic acid
   long-chain-aldehyde dehydrogenase (EC 1.2.1.48): Homo sapiens
121. NAD+ + H2O + Eicosanal <-> NADH + H+ + Arachidic acid
   long-chain-aldehyde dehydrogenase (EC 1.2.1.48): Homo sapiens
122. trans-3-Octenoyl-CoA <-> trans-Oct-2-enoyl-CoA
   dodecenoyl-CoA isomerase (EC 5.3.3.8): Rattus norvegicus Ehhadh (P07896), Eci1 (P23965), Eci2 (Q5XIC0)
   Transposing C=C Bonds (EC 5.3.3): Rattus norvegicus Acadm (P08503)
123. Coenzyme A + 3-Oxo-2-methylpalmitoyl-CoA <-> Propanoyl-CoA + Myristoyl-CoA
   acetyl-CoA C-acyltransferase (EC 2.3.1.16): Rattus norvegicus Scp2 (P11915)
124. Acceptor + cis-Dec-6-enoyl-CoA <-> Reduced acceptor + trans,cis-2,6-Decadienoyl-CoA
   medium-chain-acyl-CoA dehydrogenase (EC 1.3.8.7): Bos taurus ACADM (Q3SZB4)
   long-chain-acyl-CoA dehydrogenase (EC 1.3.8.8): Bos taurus
125. Acceptor + 4-Decynoyl-CoA <-> Reduced acceptor + trans-2-ene-4-Decynoyl-CoA
   medium-chain-acyl-CoA dehydrogenase (EC 1.3.8.7): Bos taurus ACADM (Q3SZB4)
126. cis-3-Hexenoyl-CoA <-> trans-Hex-2-enoyl-CoA
   dodecenoyl-CoA isomerase (EC 5.3.3.8): Rattus norvegicus Ehhadh (P07896), Eci1 (P23965), Eci2 (Q5XIC0)
   Transposing C=C Bonds (EC 5.3.3): Rattus norvegicus Acadm (P08503)
127. Acyl-CoA + Acceptor <-> Reduced acceptor + 2,3-Dehydroacyl-CoA
   With a flavin as acceptor (EC 1.3.8): Bos taurus ACADM (Q3SZB4)
   inhibitors (-): 3-Ketodecanoyl-CoA
128. NAD+ + H2O + Glutaral <-> NADH + H+ + 5-Oxopentanoate
   aldehyde dehydrogenase (NAD+) (EC 1.2.1.3): Rattus norvegicus Aldh1a1 (P51647)
   long-chain-aldehyde dehydrogenase (EC 1.2.1.48): Homo sapiens
   2,5-dioxovalerate dehydrogenase (EC 1.2.1.26): Acinetobacter baylyi ACIAD0131 (Q6FFQ0); Halobacterium volcanii
   aldehyde dehydrogenase [NAD(P)+] (EC 1.2.1.5): Saccharomyces cerevisiae
129. H2O + Eicosanoyl-CoA <-> Coenzyme A + Arachidic acid
   palmitoyl-CoA hydrolase (EC 3.1.2.2): Homo sapiens ACOT7 (O00154), ACOT2 (P49753), ACOT1 (Q86TX2); Mus musculus Acot1 (O55137), Acot5 (Q6Q2Z6), Acot3 (Q9QYR7)
130. trans-3-Tetradecenoyl-CoA <-> trans-Tetradec-2-enoyl-CoA
   dodecenoyl-CoA isomerase (EC 5.3.3.8): Rattus norvegicus Ehhadh (P07896), Eci1 (P23965), Eci2 (Q5XIC0)
131. Acceptor + cis-Dec-5-enoyl-CoA <-> Reduced acceptor + trans,cis-2,5-Decadienoyl-CoA
   medium-chain-acyl-CoA dehydrogenase (EC 1.3.8.7): Bos taurus ACADM (Q3SZB4)
   long-chain-acyl-CoA dehydrogenase (EC 1.3.8.8): Bos taurus
132. H2O + Behenoyl-CoA <-> Coenzyme A + Behenic acid
   palmitoyl-CoA hydrolase (EC 3.1.2.2): Mus musculus Acot3 (Q9QYR7)
133. Acceptor + Glutaramyl-CoA <-> Reduced acceptor + 5-Amino-5-oxopent-2-enoate
   glutaryl-CoA dehydrogenase (EC 1.3.8.6): Homo sapiens GCDH (Q92947)
   medium-chain-acyl-CoA dehydrogenase (EC 1.3.8.7): Homo sapiens GCDH (Q92947)
134. NAD+ + H2O + Decanal <-> NADH + H+ + Decanoate
   long-chain-aldehyde dehydrogenase (EC 1.2.1.48): Homo sapiens
   aldehyde dehydrogenase (NAD+) (EC 1.2.1.3): Homo sapiens ALDH2 (P05091); Rattus norvegicus
   aldehyde dehydrogenase [NAD(P)+] (EC 1.2.1.5): Mus musculus Aldh1a3 (Q9JHW9); Rattus norvegicus
135. trans-3-Hexenoyl-CoA <-> trans-Hex-2-enoyl-CoA
   dodecenoyl-CoA isomerase (EC 5.3.3.8): Rattus norvegicus Ehhadh (P07896), Eci1 (P23965), Eci2 (Q5XIC0)
   Transposing C=C Bonds (EC 5.3.3): Rattus norvegicus Acadm (P08503)
136. NAD+ + H2O + Tetracosanal <-> NADH + H+ + Tetracosanoic acid
   long-chain-aldehyde dehydrogenase (EC 1.2.1.48): Homo sapiens
137. Acetyl-CoA + Carnitine <-> Coenzyme A + O-Acetyl-L-carnitine
   carnitine O-acetyltransferase (EC 2.3.1.7): Rattus norvegicus Crat (Q704S8)
138. NAD+ + H2O + Tetradecanal <-> NADH + H+ + Myristic acid
   long-chain-aldehyde dehydrogenase (EC 1.2.1.48): Homo sapiens
139. NAD+ + H2O + Octadecanal <-> NADH + H+ + Stearate
   long-chain-aldehyde dehydrogenase (EC 1.2.1.48): Homo sapiens
140. (2E,5Z)-Tetradecadienoyl-CoA <-> (3E,5Z)-Tetradecadienoyl-CoA
   dodecenoyl-CoA isomerase (EC 5.3.3.8): Rattus norvegicus Ehhadh (P07896), Eci1 (P23965), Eci2 (Q5XIC0)
141. cis-3-Tetradecenoyl-CoA <-> trans-Tetradec-2-enoyl-CoA
   dodecenoyl-CoA isomerase (EC 5.3.3.8): Rattus norvegicus Ehhadh (P07896), Eci1 (P23965), Eci2 (Q5XIC0)
142. H2O + Hexacosanoyl-CoA <-> Coenzyme A + Hexacosanoate
   palmitoyl-CoA hydrolase (EC 3.1.2.2): Mus musculus Acot3 (Q9QYR7)
143. NAD+ + H2O + Docosanal <-> NADH + H+ + Behenic acid
   long-chain-aldehyde dehydrogenase (EC 1.2.1.48): Homo sapiens
144. Acceptor + cis,cis-4,7-Decadienoyl-CoA <-> Reduced acceptor + trans,cis,cis-2,4,7-Decatrienoyl-CoA
   medium-chain-acyl-CoA dehydrogenase (EC 1.3.8.7): Bos taurus ACADM (Q3SZB4)
   long-chain-acyl-CoA dehydrogenase (EC 1.3.8.8): Bos taurus
145. Acetyl-CoA + Holo-[acyl-carrier protein] <-> Coenzyme A + Acetyl-[acyl-carrier protein]
   [acyl-carrier-protein] S-acetyltransferase (EC 2.3.1.38): Streptomyces collinus
   [acyl-carrier-protein] S-malonyltransferase (EC 2.3.1.39): Bacillus subtilis mycA (Q9R9J1), fenF (Q9R9J2)
146. Malonyl-CoA + Holo-[acyl-carrier protein] <-> Coenzyme A + Malonyl-[acyl-carrier protein]
   [acyl-carrier-protein] S-malonyltransferase (EC 2.3.1.39): Bacillus subtilis mycA (Q9R9J1), fenF (Q9R9J2)
147. ATP + Coenzyme A + Palmitate <-> Diphosphate + AMP + Palmitoyl-CoA
   long-chain-fatty-acid---CoA ligase (EC 6.2.1.3): Arabidopsis thaliana LACS9 (Q9CAP8), LACS8 (Q9SJD4), LACS4 (Q9T0A0), LACS2 (Q9XIA9); Escherichia coli fadD (P69451); Homo sapiens ACSL5 (Q9ULC5); Rattus norvegicus Acsl4 (O35547), Acsl5 (O88813), Acsl1 (P18163), Acsl6 (P33124), Acsl3 (Q63151)
   inhibitors (-): Arachidonate; Docosahexaenoic acid; Eicosapentaenoic acid; GW 1929; Linoleate; N-Ethylmaleimide; Pioglitazone; Rosiglitazone; Triacsin C; Troglitazone; alpha-Linolenate; cis-9,10-Methylene octadecanoic acid
   cofactors: Magnesium chloride; Mg2+
148. NAD+ + Primary alcohol <-> NADH + H+ + Aldehyde
149. Primary alcohol + Acceptor <-> Aldehyde + Reduced acceptor
150. NAD+ + H2O + 16-Hexadecanal <-> NADH + H+ + Palmitate
   long-chain-aldehyde dehydrogenase (EC 1.2.1.48): Homo sapiens
   aldehyde dehydrogenase (NAD+) (EC 1.2.1.3): Rattus norvegicus Aldh9a1 (Q9JLJ3)
   aldehyde dehydrogenase [NAD(P)+] (EC 1.2.1.5): Rattus norvegicus
151. H2O + Aldehyde + Acceptor <-> Fatty acid + Reduced acceptor
152. Hexanoyl-CoA + Acceptor <-> trans-Hex-2-enoyl-CoA + Reduced acceptor
   glutaryl-CoA dehydrogenase (EC 1.3.8.6): Homo sapiens GCDH (Q92947)
   butyryl-CoA dehydrogenase (EC 1.3.8.1): Bos taurus ACADS (Q3ZBF6)
   medium-chain-acyl-CoA dehydrogenase (EC 1.3.8.7): Bos taurus ACADM (Q3SZB4); Homo sapiens GCDH (Q92947)
   long-chain-acyl-CoA dehydrogenase (EC 1.3.8.8): Bos taurus ACADM (Q3SZB4)
153. Palmitoyl-CoA + Acceptor <-> trans-Hexadec-2-enoyl-CoA + Reduced acceptor
   long-chain-acyl-CoA dehydrogenase (EC 1.3.8.8): Bos taurus ACADM (Q3SZB4)
154. Myristoyl-CoA + Acceptor <-> trans-Tetradec-2-enoyl-CoA + Reduced acceptor
   long-chain-acyl-CoA dehydrogenase (EC 1.3.8.8): Bos taurus ACADM (Q3SZB4)
155. H+ + NADPH + trans-Hex-2-enoyl-CoA <-> NADP+ + Hexanoyl-CoA
   trans-2-enoyl-CoA reductase (NADPH) (EC 1.3.1.38): Homo sapiens; Rattus norvegicus
   enoyl-[acyl-carrier-protein] reductase (NADPH) (EC 1.3.1.104): Homo sapiens MECR (Q9BV79)
156. H2O + Oleoyl-CoA <-> Coenzyme A + Oleate
   palmitoyl-CoA hydrolase (EC 3.1.2.2): Arabidopsis thaliana ACH2 (Q8GYW7); Homo sapiens ACOT7 (O00154), ACOT2 (P49753), THEM4 (Q5T1C6), ACOT1 (Q86TX2), THEM5 (Q8N1Q8); Mus musculus Acot5 (Q6Q2Z6), Acot3 (Q9QYR7)
   acyl-CoA hydrolase (EC 3.1.2.20): Homo sapiens ACOT13 (Q9NPJ3)
   Thiolester hydrolases (EC 3.1.2): Mus musculus Acot13 (Q9CQR4)
   acetyl-CoA C-acetyltransferase (EC 2.3.1.9): Homo sapiens ACAT1 (P24752)
   palmitoyl[protein] hydrolase (EC 3.1.2.22): Bos taurus PPT1 (P45478)
   cofactors: Bovine serum albumin
157. O2 + Oleoyl-CoA <-> H2O2 + 2-trans-9-trans-Octadecendienoyl-CoA
   acyl-CoA oxidase (EC 1.3.3.6): Candida tropicalis POX4 (P06598), POX5 (P08790), POX2 (P11356); Rattus norvegicus Acox3 (Q63448)
   cofactors: FAD
158. Palmitoyl-CoA + Malonyl-CoA <-> Coenzyme A + CO2 + 3-Oxooctadecanoyl-CoA
   very-long-chain 3-oxoacyl-CoA synthase (EC 2.3.1.199): Saccharomyces cerevisiae ELO1 (P39540)
159. H2O + Crotonoyl-CoA <-> 3-Hydroxybutanoyl-CoA
   3-hydroxyoctanoyl-[acyl-carrier-protein] dehydratase (EC 4.2.1.59): Homo sapiens FASN (P49327)
   enoyl-CoA hydratase (EC 4.2.1.17): Bos taurus ECHS1 (Q58DM8); Homo sapiens ECHS1 (P30084), CDYL (Q9Y232); Mycobacterium tuberculosis htdZ (P9WNP3)
   crotonobetainyl-CoA hydratase (EC 4.2.1.149): Escherichia coli caiD (P31551)
   short-chain-enoyl-CoA hydratase (EC 4.2.1.150): Clostridium acetobutylicum crt (P52046)
160. FAD + Glutaryl-CoA <-> CO2 + Crotonoyl-CoA + FADH2
   glutaryl-CoA dehydrogenase (EC 1.3.8.6): Sus scrofa
161. Acetyl-CoA + Hexanoyl-CoA <-> Coenzyme A + 3-Oxooctanoyl-CoA
   acetyl-CoA C-acyltransferase (EC 2.3.1.16): Rattus norvegicus Acaa1b (P07871), Scp2 (P11915), Acaa1a (P21775)
162. 2 Acetyl-CoA <-> Coenzyme A + Acetoacetyl-CoA
   acetyl-CoA C-acetyltransferase (EC 2.3.1.9): Arabidopsis thaliana PED1 (Q56WD9); Candida tropicalis PACTA (Q12598); Clostridium acetobutylicum thlA (P45359); Enterococcus faecalis EF_1364 (Q835L3), mvaE (Q9FD70); Helianthus annuus; Homo sapiens ACAT1 (P24752); Rattus norvegicus Acat1 (P17764), Acat2 (Q5XI22); Rhizobium sp. (Cicer); Sus scrofa LCTHIO (Q9TUF6); Thermus thermophilus; Zoogloea ramigera
   acetyl-CoA C-acyltransferase (EC 2.3.1.16): Candida tropicalis P33290; Escherichia coli fadA (P21151), fadB (P21177); Helianthus annuus; Mycobacterium tuberculosis fadA5 (I6XHI4), fadA6 (I6XHJ3); Rattus norvegicus Acaa1b (P07871), Scp2 (P11915), Acaa2 (P13437), Acaa1a (P21775)
   [acyl-carrier-protein] S-acetyltransferase (EC 2.3.1.38): Streptomyces collinus
   activators (+): K+; KCl; NaCl
   cofactors: Mg2+
163. Acetyl-CoA + Myristoyl-CoA <-> Coenzyme A + 3-Oxopalmitoyl-CoA
   acetyl-CoA C-acyltransferase (EC 2.3.1.16): Helianthus annuus Q6W6X6; Rattus norvegicus Acaa1b (P07871), Scp2 (P11915), Acaa1a (P21775)
164. NADP+ + Myristoyl-CoA <-> H+ + NADPH + trans-Tetradec-2-enoyl-CoA
   enoyl-[acyl-carrier-protein] reductase (NADPH) (EC 1.3.1.104): Homo sapiens MECR (Q9BV79)
165. FAD + Myristoyl-CoA <-> FADH2 + trans-Tetradec-2-enoyl-CoA
   long-chain-acyl-CoA dehydrogenase (EC 1.3.8.8): Homo sapiens ACADM (P11310); Rattus norvegicus Acadl (P15650)
   activators (+): Electron-transferring flavoprotein; Phenazine methosulfate
166. O2 + Myristoyl-CoA <-> H2O2 + trans-Tetradec-2-enoyl-CoA
   acyl-CoA oxidase (EC 1.3.3.6): Candida tropicalis POX4 (P06598), POX5 (P08790), POX2 (P11356); Rattus norvegicus Acox3 (Q63448)
   cofactors: FAD
167. H2O + Myristoyl-CoA <-> Coenzyme A + Myristic acid
   palmitoyl-CoA hydrolase (EC 3.1.2.2): Homo sapiens ACOT2 (P49753), THEM4 (Q5T1C6), ACOT1 (Q86TX2), THEM5 (Q8N1Q8), ACOT4 (Q8N9L9); Mus musculus Acot1 (O55137), Acot5 (Q6Q2Z6), Acot3 (Q9QYR7); Rhodotorula aurantiaca
   acyl-CoA hydrolase (EC 3.1.2.20): Homo sapiens ACOT13 (Q9NPJ3)
   Thiolester hydrolases (EC 3.1.2): Mus musculus Pctp (P53808), Acot13 (Q9CQR4)
   palmitoyl[protein] hydrolase (EC 3.1.2.22): Bos taurus PPT1 (P45478)
   inhibitors (-): Phosphatidylcholine
168. Malonyl-[acyl-carrier protein] + Acetyl-[acyl-carrier protein] <-> CO2 + Holo-[acyl-carrier protein] + Acetoacetyl-[acp]
   beta-ketoacyl-acyl-carrier-protein synthase I (EC 2.3.1.41): Escherichia coli; Homo sapiens OXSM (Q9NWU1)
   beta-ketoacyl-acyl-carrier-protein synthase II (EC 2.3.1.179): Escherichia coli
169. H2O + Palmitoyl-CoA <-> Coenzyme A + Palmitate
   palmitoyl-CoA hydrolase (EC 3.1.2.2): Cricetulus griseus; Homo sapiens ACOT7 (O00154), ACOT2 (P49753), THEM4 (Q5T1C6), ACOT1 (Q86TX2), THEM5 (Q8N1Q8); Mus musculus Acot1 (O55137), Acot5 (Q6Q2Z6), Acot7 (Q91V12), Acot3 (Q9QYR7); Rattus norvegicus Acot7 (Q64559); Rhodotorula aurantiaca
   Thiolester hydrolases (EC 3.1.2): Escherichia coli entH (P0A8Y8); Homo sapiens ACOT13 (Q9NPJ3); Mus musculus Pctp (P53808), Acot13 (Q9CQR4)
   acyl-CoA hydrolase (EC 3.1.2.20): Homo sapiens ACOT13 (Q9NPJ3)
   palmitoyl[protein] hydrolase (EC 3.1.2.22): Bos taurus PPT1 (P45478)
   Carboxylic ester hydrolases (EC 3.1.1): Penicillium brevicompactum mpaH' (A0A0B5LB55)
170. NADP+ + Palmitoyl-CoA <-> H+ + NADPH + trans-Hexadec-2-enoyl-CoA
   trans-2-enoyl-CoA reductase (NADPH) (EC 1.3.1.38): Rattus norvegicus
   enoyl-[acyl-carrier-protein] reductase (NADPH) (EC 1.3.1.104): Homo sapiens MECR (Q9BV79)
   activators (+): Bovine serum albumin
171. FAD + Palmitoyl-CoA <-> FADH2 + trans-Hexadec-2-enoyl-CoA
   long-chain-acyl-CoA dehydrogenase (EC 1.3.8.8): Homo sapiens ACADM (P11310); Rattus norvegicus Acadl (P15650)
   activators (+): Electron-transferring flavoprotein; Phenazine methosulfate
172. O2 + Palmitoyl-CoA <-> H2O2 + trans-Hexadec-2-enoyl-CoA
   acyl-CoA oxidase (EC 1.3.3.6): Candida tropicalis POX4 (P06598), POX5 (P08790), POX2 (P11356); Homo sapiens ACOX1 (Q15067); Rattus norvegicus Acox1 (P07872), Acox3 (Q63448)
   inhibitors (-): 3-Oxopalmitoyl-CoA
   cofactors: FAD
173. NAD+ + H2O + Aldehyde <-> NADH + H+ + Fatty acid
174. H+ + NADPH + O2 + Fatty acid <-> NADP+ + omega-Hydroxy fatty acid
175. NADH + H+ + O2 + Fatty acid <-> NAD+ + omega-Hydroxy fatty acid
176. FAD + Hexanoyl-CoA <-> FADH2 + trans-Hex-2-enoyl-CoA
   butyryl-CoA dehydrogenase (EC 1.3.8.1): Homo sapiens ACADS (P16219); Rattus norvegicus Acads (P15651)
   medium-chain-acyl-CoA dehydrogenase (EC 1.3.8.7): Homo sapiens ACADM (P11310); Rattus norvegicus Acadm (P08503)
   isovaleryl-CoA dehydrogenase (EC 1.3.8.4): Homo sapiens IVD (P26440)
   activators (+): Electron-transferring flavoprotein; Phenazine methosulfate
177. H2O + Hexanoyl-CoA <-> Coenzyme A + Hexanoate
   acetyl-CoA hydrolase (EC 3.1.2.1): Rattus norvegicus
   palmitoyl-CoA hydrolase (EC 3.1.2.2): Homo sapiens THEM4 (Q5T1C6); Mus musculus Acot5 (Q6Q2Z6), Acot3 (Q9QYR7)
   acyl-CoA hydrolase (EC 3.1.2.20): Homo sapiens ACOT13 (Q9NPJ3)
   4-hydroxybenzoyl-CoA thioesterase (EC 3.1.2.23): Bacillus halodurans BH1999 (Q9KBC9)
   Thiolester hydrolases (EC 3.1.2): Escherichia coli entH (P0A8Y8); Mus musculus Acot13 (Q9CQR4)

Pathway: Fatty acid metabolism (SABIO-RK).